Organism: Homo sapiens
Category: Metabolite Pathway / Metabolic

Summary:
Metabolites of Sibutramine are predicted with biotransformer.

Proteins:
Cytochrome P450 3A4 (CYP3A4, P08684)

Compounds and other labels in the diagram:
Liver; Sibutramine

References:
PMID 35536252, PMID 11181494, PMID 3460094, PMID 3267210

Pathway: Sibutramine Predicted Metabolism Pathway (SMP0174556, PW176231)